# D-erythro-7,8-dihydroneopterin triphosphate epimerase
KEGG ortholog K07589
Symbol: folX
EC: 5.1.99.7

Reactions catalysed:
* 7,8-Dihydroneopterin 3'-triphosphate <=> 7,8-Dihydromonapterin 3'-triphosphate (R11082)

Pathways:
* Folate biosynthesis (map00790)

Functional classification:
* Enzymes > 5. Isomerases > 5.1  Racemases and epimerases > 5.1.99  Acting on other compounds > 5.1.99.7  dihydroneopterin triphosphate 2'-epimerase

Genes in model organisms:
* Escherichia coli K-12 MG1655: folX
* Pseudomonas aeruginosa PAO1: folX

Cross-references:
* COG: COG1539

References:
* Haussmann C et al. Biosynthesis of pteridines in Escherichia coli. Structural and mechanistic similarity of dihydroneopterin-triphosphate epimerase and dihydroneopterin aldolase. J Biol Chem 273:17418-24 (1998) PMID:9651328
